Corticotropin-like intermediary peptide
KEGG compound C16134

## Properties
Sequence: Pro Val Lys Val Tyr Pro Asn Gly Ala Glu Asp Glu Ser Ala Glu Ala Phe Pro Leu Glu Phe
Type: Peptide
Organism: Homo sapiens

## Classification
Bioactive peptides > Pituitary hormones > Proopiomelanocortin-derived peptide

## Cross-references
PubChem: 47205444
ChEBI: 80346
NIKKAJI: J2.798.359F
